GNG4 (Homo sapiens): relations recorded in Comparative Toxicogenomics Database
This database curates links between chemicals and genes. Its gene-to-gene pairs are inferred by rule, often only because both genes are linked to the same chemical, so the cited papers may not show a direct effect.

GNG4 has its expression controlled by NOG [PMID 27188386].
GNG4 is affected by 17beta-estradiol [PMID 20660070]; N(alpha)-methyl-L-tryptophan [PMID 31054353]; Resveratrol [PMID 23557933]; S-(1,2-dichlorovinyl)-L-cysteine [PMID 35811015]; Vitamin E [PMID 19244175]; aflatoxin B1 [PMID 21641981]; all-trans-retinoic acid [PMID 15498508, 21934132, 33167477]; aristolochic acid A [PMID 33212167]; arsenite(3-) [PMID 23974009]; atrazine [PMID 22378314]; benzo[a]pyrene [PMID 21632981, 26238291, 27901495, 30157460]; benzo[e]pyrene [PMID 30157460]; bisphenol A [PMID 25912373, 27271280, 30816183, 31601247, 32156529, 34850234 and 1 more]; butanal [PMID 26079696]; carbamazepine [PMID 24752500]; copper(II) sulfate [PMID 19549813]; cyclosporin A [PMID 25562108]; diclofenac [PMID 24752500]; dorsomorphin [PMID 27188386]; ethanol [PMID 23378141]; ethyl methanesulfonate [PMID 23649840]; folic acid [PMID 23378141]; formaldehyde [PMID 23649840]; isotretinoin [PMID 20436886]; lead(0) [PMID 28903495].
GNG4 is affected by lipopolysaccharide [PMID 35811015]; methapyrilene [PMID 30157460]; methyl methanesulfonate [PMID 23649840]; methylmercury chloride [PMID 23179753, 26272509, 27188386, 28001369]; phenylmercury acetate [PMID 26272509, 27188386]; progesterone [PMID 20660070]; quercetin [PMID 21632981]; silicon dioxide [PMID 23806026]; sodium arsenite [PMID 34032870]; tamibarotene [PMID 15498508]; testosterone [PMID 33359661]; titanium dioxide [PMID 34973136]; tunicamycin [PMID 22378314]; urethane [PMID 28818685]; valproic acid [PMID 23179753, 24383497, 25979313, 26272509, 27188386, 28001369].